JAZF1: innate immunity interactions
Curated in InnateDB. Organism: Homo sapiens.

- JAZF1 physically interacts with MAP3K7 (physical interaction). two hybrid, PMID 15302198; gst pull down, PMID 15302918; anti tag coimmunoprecipitation, fibroblast, kidney, PMID 15302918